Curated chemical-gene interactions, Comparative Toxicogenomics Database
Organism: Oryctolagus cuniculus

The compound results in decreased activity of protein:
- ACE (PMID 21782455)

Compound: butein (MeSH C040918)
